Yilmaz2016 - Genome scale metabolic model - Caenorhabditis elegans (iCEL1273) (BioModels MODEL1604210000): beta-Alanine metabolism
Organism: Caenorhabditis elegans
8 reactions and 9 genes.

reaction | equation | compartment | EC | gene rule | PMID
RM03045: 3-Hydroxypropionyl-CoA hydro-lyase | H2O + Propenoyl-CoA <=> 3-Hydroxypropionyl-CoA | mitochondria | - | (ech-6 or ech-7) or (ech-1.2 [T08B2.7] or ech-1.1 [ech-1]) or ech-3 | -
RM03158: 3-Hydroxypropionyl-CoA hydrolase | 3-Hydroxypropionyl-CoA + H2O => 3-Hydroxypropanoate + Coenzyme A + H+ | mitochondria | - | hach-1 [F09F7.4] | -
RM01608: 3-hydroxypropionate dehydrogenase | 3-Hydroxypropanoate + Nicotinamide adenine dinucleotide <=> H+ + Malonate semialdehyde + Nicotinamide adenine dinucleotide - reduced | mitochondria | - | unknown gene | -
RM00705: 3-Oxopropanoate:NAD+ oxidoreductase (decarboxylating, CoA-acetylating) | Coenzyme A + Malonate semialdehyde + Nicotinamide adenine dinucleotide => Acetyl-CoA + CO2 + Nicotinamide adenine dinucleotide - reduced | mitochondria | - | alh-8 | -
RM00706: 3-Oxopropanoate:NADP+ oxidoreductase (decarboxylating, CoA-acetylating) | Coenzyme A + Malonate semialdehyde + Nicotinamide adenine dinucleotide phosphate => Acetyl-CoA + CO2 + Nicotinamide adenine dinucleotide phosphate - reduced | mitochondria | - | alh-8 | -
RM00908: beta-alanine:2-oxoglutarate aminotransferase | 2-Oxoglutarate + beta-Alanine <=> L-Glutamate + Malonate semialdehyde | mitochondria | - | gta-1 | -
RC00489: L-aspartate 1-carboxy-lyase (beta-alanine-forming) | L-Aspartate + H+ => beta-Alanine + CO2 | cytosol | - | unc-25 | -
RM00489: L-aspartate 1-carboxy-lyase (beta-alanine-forming) | L-Aspartate + H+ => beta-Alanine + CO2 | mitochondria | - | unc-25 | -

Genes: alh-8, gta-1, ech-6, ech-7, ech-1.2, ech-1.1, ech-3, unc-25, hach-1